MNXR132049: beta-aspartyl-peptidase

Reaction: L-alanine (MNXM1105732) + L-aspartate (MNXM1364497) = beta-L-Aspartyl-L-alanine (MNXM167310) + H2O (WATER)
Not balanced or not checked.
Compounds:
- L-alanine (MNXM1105732; chebi:57972), C3H7NO2, charge 0, SMILES C[C@H]([NH3+])C(=O)[O-]
- L-aspartate (MNXM1364497; chebi:29991), C4H6NO4, charge -1, SMILES [NH3+][C@@H](CC(=O)[O-])C(=O)[O-]
- beta-L-Aspartyl-L-alanine (MNXM167310; sabiorkM:28825)
- H2O (WATER; mnx:WATER), H2O, charge 0, SMILES [H]O[H]
EC numbers: 3.4.19.5 (beta-aspartyl-peptidase)

The same reaction in each source database:
- SABIO-RK 13446: H2O + beta-L-Aspartyl-L-alanine = L-Alanine + L-Aspartate
